Text mining of the figure suggests these Homo sapiens genes: CDS1, PC, DGAT2

Caption: Lipid classes and related pathways in the INM in yeast and mammalian cells. (A) The enrichment of DAG in the INM in yeast. (B) The lipid composition of the INM is defined by the “PA ⇆ DAG” balance in yeast: specifically, the DAG produced in the INM can be used for either PI/PL synthesis through the Pah1‐Cds1‐PIS enzymatic cascade; or for PC synthesis through the CDP‐choline pathway. Additionally, DAG can be used for TAG synthesis through the Dga1 or Lro1 pathways. Cell cycle delay or arrest, and nutrient starvation induce the relocation of Lro1 protein from the ER to INM [79], where it transfers the acyl‐groups from the sn‐2 position of phospholipids to the acceptor DAG molecule in the INM, thereby enabling the synthesis of TAG and the concomitant production of lyso‐phospholipids [112, 113]. (C and D) The prominent presence of DAG and the enrichment of PS in the INM found in the mammalian cells. PS found in the INM promotes the channeling of the DAG to PC synthesis through the CDP‐choline pathway as it helps recruit critical enzymes for PC synthesis to the INM. More studies would be warranted to explore the distribution of DGKs, Cds1/2 enzymes and the possible roles of ceramide/GM1/cholesterol/phosphatidylinositol (PI) in nuclear functions (as indicated by the black question mark)
Paper: The Inner Nuclear Membrane Has a Unique Lipid Signature. Yang Niu, et al. Bioessays. 2025 Aug 18;47(10). PMC12455280, F2
Pathway figure: Lipid classes and related pathways in the INM in yeast and mammalian cells
